A KEGG ortholog group

[Reactions catalysed]
  ATP + Geranoyl-CoA + HCO3- <=> ADP + Orthophosphate + 3-(4-Methylpent-3-en-1-yl)pent-2-enedioyl-CoA (R03494)

[Pathways]
  Pinene, camphor and geraniol degradation (map00907)
  Microbial metabolism in diverse environments (map01120)

[Functional classification]
  Enzymes > 6. Ligases > 6.4  Forming carbon-carbon bonds > 6.4.1  Ligases that form carbon-carbon bonds (only sub-subclass identified to date) > 6.4.1.5  geranoyl-CoA carboxylase

This ortholog is geranyl-CoA carboxylase beta subunit.
KEGG ortholog K13778
Symbol: atuC
EC: 6.4.1.5

[Genes in model organisms]
  Pseudomonas aeruginosa PAO1: atuC

[Cross-references]
  COG: COG4799
  GO: 0047925

[References]
  Forster-Fromme K et al. Identification of genes and proteins necessary for catabolism of acyclic terpenes and leucine/isovalerate in Pseudomonas aeruginosa. Appl Environ Microbiol 72:4819-28 (2006) doi:10.1128/AEM.00853-06
